Text mining of the figure suggests these Homo sapiens genes: IL6, TNF, SOCS3, PPARA, NCOR1, FGF21
Text mining of the figure suggests these Mus musculus genes: Il6, Tnf, Socs3, Ppara, Ncor1, Fgf21

Caption: Obesity-induced diet activates JNK in hepatocytes, macrophage, and adipocytes. JNK signaling in hepatocytes inhibits insulin signaling and causes insulin resistance, JNK also activates the mitochondrial pathway of apoptosis. Sustained JNK1/2 activation up-regulates the nuclear receptor corepressor 1 (NcoR1), which, in turn, inhibits peroxisome proliferator-activated receptor alpha (PPARα) responsive gene including fibroblast growth factor 21 (FGF21). FGF21 in turn increases adipose tissue insulin sensitivity. P-JNK1 in adipocytes upregulates interleukin (IL-6) expression, IL6 in turn increases hepatocytes suppressor of cytokine signaling (SOCS) 3 which inhibits insulin signaling in hepatocytes. JNK1/2 in macrophage regulates proinflammatory polarization, hepatic infiltration, and activation.
Paper: Nonalcoholic Steatohepatitis Promoting Kinases. Samar H. Ibrahim, et al. Semin Liver Dis. ;40(4):346-357. PMC7728626, F3
Pathway figure: C-Jun N‑terminal kinase (JNK) activation in obesity-induced diet:
